2,3-pentanedione
Canis lupus familiaris, Comparative Toxicogenomics Database, MeSH C013186

Interactions in context:
- DHRS4 protein results in increased reduction of 2,3-pentanedione (PMID 17827741)
